Relations between molecules in a Homo sapiens pathway from Biofactoid.
The pairs below are inferred automatically from reactions and complexes. Any citations are for those, not for the pair itself.

SCAP interacts with SQSTM1 [PMID 32432943].

Genes (2): SCAP, SQSTM1

Pathway: Discovery of a potent SCAP degrader that ameliorates HFD-induced obesity, hyperlipidemia and insulin resistance via an autophagy-independent lysosomal pathway.